MNXR191887: reaction in the MetaNetX namespace

Reaction: glucose [side 1] = glucose [side 2]
Mass and charge balanced. Transport between compartments.
Compounds:
- glucose (MNXM7381; metacycM:Glucose), C6H12O6, charge 0, SMILES OCC1OC(O)[C@H](O)[C@@H](O)[C@@H]1O

The same reaction in each source database:
- ModelSEED rxn47468: Glucose [inside] = Glucose [outside]
